A lipid-related gene of Mus musculus (LIPID MAPS Proteome Database).

EC Number: 3.2.1.31
Catalytic Activity: A beta-D-glucuronoside + H(2)O = D-glucuronate + an alcohol.
Enzyme Regulation: Inhibited by L-aspartic acid. {ECO:0000250}.
Function: Plays an important role in the degradation of dermatan and keratan sulfates.
Similarity: Belongs to the glycosyl hydrolase 2 family. {ECO:0000305}.
Subcellular Location: Lysosome {ECO:0000269 PubMed:2394691}. Endoplasmic reticulum {ECO:0000269 PubMed:2394691}. Note=A small proportion is found in the endoplasmic reticulum.
Subunit: Homotetramer.
KEGG pathways: Lysosome
GO function: beta-glucuronidase activity (IDA)
GO process: carbohydrate metabolic process (IDA)
GO component: endoplasmic reticulum (IEA); extracellular vesicular exosome (IEA); lysosome (IDA)
Domains: Galactose-binding domain-like; Glycoside hydrolase superfamily; Glycoside hydrolase, catalytic domain; Glycoside hydrolase, family 2; Glycoside hydrolase, family 2, TIM barrel; Glycoside hydrolase, family 2, active site; Glycoside hydrolase, family 2, conserved site; Glycoside hydrolase, family 2, immunoglobulin-like beta-sandwich; Glycoside hydrolase, family 2/20, immunoglobulin-like beta-sandwich domain; Glycosyl hydrolases family 2, sugar binding domain

This is Gusb, glucuronidase, beta (Mus musculus).